MNXR156971: Exchange of 1-Linoleoylglycerophosphocholine (Delta 9, 12)

Reaction: 1-(9Z,12Z)-octadecadienoyl-sn-glycero-3-phosphocholine [side 1] = 1-(9Z,12Z)-octadecadienoyl-sn-glycero-3-phosphocholine [side 2]
Mass and charge balanced. Transport between compartments.

The same reaction in each source database:
- BiGG EX_pchollinl_hs_e (Exchange of 1-Linoleoylglycerophosphocholine (Delta 9, 12)): 1-Linoleoylglycerophosphocholine (Delta 9,12) [model boundary] = 1-Linoleoylglycerophosphocholine (Delta 9,12) [extracellular]
- BiGG PCHOLLINL_HSt1e (Transport of 1-Linoleoylglycerophosphocholine (Delta 9, 12), Vescicular): 1-Linoleoylglycerophosphocholine (Delta 9,12) [cytosol] = 1-Linoleoylglycerophosphocholine (Delta 9,12) [extracellular]
- VMH PCHOLLINL_HSt1e: 1-Linoleoylglycerophosphocholine (Delta 9,12) [extracellular] => 1-Linoleoylglycerophosphocholine (Delta 9,12) [cytosol]
